MNXR171834: (S)-8-oxocitronellyl enol:NADP+ oxidoreductase

Reaction: (6E)-8-oxogeranial (MNXM1790) + H(+) (MNXM1) + NADPH (MNXM738702) = NADP(+) (MNXM5) + (S)-8-oxocitronellyl enol (MNXM747728)
Mass and charge balanced.
EC numbers: 1.3.1.122 ((S)-8-oxocitronellyl enol synthase)

The same reaction in each source database:
- KEGG R12518 ((S)-8-oxocitronellyl enol:NADP+ oxidoreductase): (6E)-8-Oxogeranial + NADPH + H+ <=> (S)-8-Oxocitronellyl enol + NADP+
- Rhea 62592: (S)-8-oxocitronellyl enol + NADP(+) = (6E)-8-oxogeranial + NADPH + H(+)
